MXD1 (MAX dimerization protein 1)
Homo sapiens, TRRUST v2

Content: regulatory links found by sentence-based text mining and checked by hand

Repressed targets (1):
- PTEN (phosphatase and tensin homolog): PMID 17998413

Targets reported both ways (1):
- TERT (telomerase reverse transcriptase): PMID 21411498, 19912441

Targets, direction not stated (1):
- ODC1 (ornithine decarboxylase 1): PMID 19789310
